Increased adipocyte size leads to Increased fat mass
Key event relationship 2899, AOP-Wiki
Upstream event: Increased adipocyte size
Downstream event: Increased fat mass

Part of:
- ERa inactivation alters AT expansion and functions and leads to insulin resistance and metabolically unhealthy obesity (AOP 493)